Pathway figure: Glucuronic and glucosidic mono-conjugated metabolites of morphine in urine of cancer patients
Paper: A novel metabolic pathway of morphine: formation of morphine glucosides in cancer patients. X Y Chen, et al. Br J Clin Pharmacol. 2003 Jun;55(6):570-578. PMC1884243, F7
